MNXR114879: 1-phosphatidylinositol 4-kinase

Reaction: H(+) + ADP + a 1-phosphatidyl-1D-myo-inositol 4-phosphate = ATP + phosphatidylinositol 40:3(1-)
Mass and charge balanced.
EC numbers: 2.7.1.67 (1-phosphatidylinositol 4-kinase)

The same reaction in each source database:
- MetaCyc 1-PHOSPHATIDYLINOSITOL-KINASE-RXN: a 1-phosphatidyl-1D-myo-inositol + ATP => a 1-phosphatidyl-1D-myo-inositol 4-phosphate + ADP + H+
